KISS1 signalling
Organism: Mus musculus
Source: CellChatDB v2

Ligand -> receptor pairs (+ joins subunits):
Kiss1 -> Kiss1r (secreted signaling; KEGG: mmu04080)

Ligand-side genes: Kiss1 (Metastasis-suppressor KiSS-1)
Receptor genes: Kiss1r (KiSS-1 receptor)